RPS11A (SGD:S000002432)
GO-CAM causal activity model. Organism: Saccharomyces cerevisiae S288C.

Annotated activities:
- RPS11A acts in ribosomal small subunit assembly [mutant phenotype: PMID 8070651]
- RPS11A acts in maturation of SSU-rRNA from tricistronic rRNA transcript (SSU-rRNA, 5.8S rRNA, LSU-rRNA) [genetic interaction: PMID 16246728]
- RPS11A has structural constituent of ribosome [direct assay: PMID 6814480]
Other statements:
- RPS11A (part of 90S preribosome) [high throughput direct assay: PMID 12150911]
- RPS11A (part of cytosolic small ribosomal subunit) [direct assay: PMID 6814480]